LPS lipid A biosynthesis in Geobacter metallireducens (strain ATCC 53774 / DSM 7210 / GS-15)

Class: Bacterial outer membrane biogenesis

Member: Bifunctional protein GlmU, gene glmU (Gmet_0103), UniProt Q39ZH2, EC 2.7.7.23, 2.3.1.157
  alpha-D-glucosamine 1-phosphate + acetyl-CoA = N-acetyl-alpha-D-glucosamine 1-phosphate + CoA + H(+) [RHEA:13725]
  N-acetyl-alpha-D-glucosamine 1-phosphate + UTP + H(+) = UDP-N-acetyl-alpha-D-glucosamine + diphosphate [RHEA:13509]
  Cofactors: Mg(2+)
  Location: Cytoplasm
  Function: Catalyzes the last two sequential reactions in the de novo biosynthetic pathway for UDP-N-acetylglucosamine (UDP-GlcNAc). The C-terminal domain catalyzes the transfer of acetyl group from acetyl coenzyme A to glucosamine-1-phosphate (GlcN-1-P) to produce N-acetylglucosamine-1-phosphate (GlcNAc-1-P), which is converted into UDP-GlcNAc by the transfer of uridine 5-monophosphate (from uridine 5-triphosphate), a reaction catalyzed by the N-terminal domain.
  Evidence for the pathway: by sequence model
Member: Lipid-A-disaccharide synthase, gene lpxB (Gmet_2350), UniProt Q39T49, EC 2.4.1.182
  a lipid X + a UDP-2-N,3-O-bis[(3R)-3-hydroxyacyl]-alpha-D-glucosamine = a lipid A disaccharide + UDP + H(+) [RHEA:67828]
  Evidence for the pathway: by sequence model
Member: UDP-3-O-acylglucosamine N-acyltransferase, gene lpxD (Gmet_2355), UniProt Q39T44, EC 2.3.1.191
  a UDP-3-O-[(3R)-3-hydroxyacyl]-alpha-D-glucosamine + a (3R)-hydroxyacyl-[ACP] = a UDP-2-N,3-O-bis[(3R)-3-hydroxyacyl]-alpha-D-glucosamine + holo-[ACP] + H(+) [RHEA:53836]
  Evidence for the pathway: by sequence model
